MetaCyc pathway class: Terpenoid Degradation

ModelSEED biochemistry holds 142 reactions in this class.

Broader classes: Secondary Metabolite Degradation; Degradation/Utilization/Assimilation

Narrower classes: Abscisic Acid Degradation; Camphor Degradation; Carveol Degradation; Ginsenoside Degradation; Limonene Degradation; Sesquiterpenoid Degradation

Pathways whose reactions all fall in this class (20):
- (+)-camphor degradation (11 reactions)
- (-)-camphor degradation (11 reactions)
- (4R)-carveol and (4R)-dihydrocarveol degradation (20 reactions)
- (4S)-carveol and (4S)-dihydrocarveol degradation (21 reactions)
- 1,8-cineole degradation (5 reactions)
- abscisic acid degradation by glucosylation (4 reactions)
- abscisic acid degradation to 7'-hydroxyabscisate (1 reactions)
- abscisic acid degradation to neophaseic acid (2 reactions)
- abscisic acid degradation to phaseic acid (4 reactions)
- acetate conversion to acetyl-CoA (1 reactions)
- carotenoid cleavage (11 reactions)
- cis-genanyl-CoA degradation (9 reactions)
- citronellol degradation (5 reactions)
- geraniol and nerol degradation (6 reactions)
- ginsenoside degradation I (6 reactions)
- ginsenoside degradation II (4 reactions)
- ginsenoside degradation III (2 reactions)
- limonene degradation I (D-limonene) (12 reactions)
- limonene degradation II (L-limonene) (11 reactions)
- limonene degradation III (to perillate) (5 reactions)
Reactions placed directly in the class:
rxn16554 | geraniol hydroxymutase | Geraniol <=> (+)-Linalool | EC 5.4.4.4; dG'0 -0.8 +/- 0.6 kcal/mol (eQuilibrator)
rxn16548 | linalool hydro-lyase (myrcene-forming) | (+)-Linalool <=> H2O + Myrcene | EC 4.2.1.127; dG'0 2.2 +/- 0.4 kcal/mol (eQuilibrator)